Electric Stimulation Hyperthermia Relieves Inflammation via the Suppressor of Cytokine Signaling 3-Toll Like Receptor 4 Pathway in a Prostatitis Rat Model
Electric Stimulation Hyperthermia Relieves Inflammation via the Suppressor of Cytokine Signaling 3-Toll Like Receptor 4 Pathway in a Prostatitis Rat Model. Guan Qun Zhu, et al. World J Mens Health. 2020 Jul;38(3):359-369. PMC7308236, F6

. The proposed mechanism through which electric stimulation hyperthermia treatment (ESHT) improves prostatitis. With ESHT, levels of HSP70 and suppressor of cytokine signaling 3 (SOCS3) significantly increase, leading to binding and inhibition of the toll-like receptor 4 (TLR4)/MyD88 polymers. With the TLR4-nuclear factor kappa B (NF-κB) pathway blocked, the expression of NF-κB also decreases. Without the regulation by NF-κB in the nucleus, inflammatory cytokines, such as interleukin (IL)-1β, IL-6, IL-8, and tumor necrosis factor alpha (TNF-α) will not be generated by target cells.

Candidate Homo sapiens genes, from OCR of the figure and alias matching: TLR4, SOCS3, MYD88, IL1B
